isoniazid, pyrazinamide, rifampin drug combination
Rattus norvegicus, Comparative Toxicogenomics Database, MeSH C087181

Interactions in context:
- [isoniazid, pyrazinamide, rifampin drug combination co-treated with Ethambutol] results in decreased activity of CAT protein (PMID 34118364)
- [efavirenz co-treated with Lamivudine co-treated with Tenofovir] promotes the reaction [[isoniazid, pyrazinamide, rifampin drug combination co-treated with Ethambutol] results in increased activity of MPO protein] (PMID 34118364)
- [isoniazid, pyrazinamide, rifampin drug combination co-treated with Ethambutol] results in increased activity of MPO protein (PMID 34118364)

Effects on cell and tissue processes:
- [isoniazid, pyrazinamide, rifampin drug combination co-treated with Ethambutol] results in increased glutathione metabolic process, in Testis (PMID 34118364)
- [[isoniazid, pyrazinamide, rifampin drug combination co-treated with Ethambutol] results in increased glutathione metabolic process] which results in decreased abundance of Glutathione, in Testis (PMID 34118364)
- [efavirenz co-treated with Lamivudine co-treated with Tenofovir] promotes the reaction [[[isoniazid, pyrazinamide, rifampin drug combination co-treated with Ethambutol] results in increased negative regulation of transferase activity] which results in decreased glutathione transferase activity], in Testis (PMID 34118364)
- [[isoniazid, pyrazinamide, rifampin drug combination co-treated with Ethambutol] results in increased negative regulation of transferase activity] which results in decreased glutathione transferase activity, in Testis (PMID 34118364)
- [efavirenz co-treated with Lamivudine co-treated with Tenofovir] promotes the reaction [[[isoniazid, pyrazinamide, rifampin drug combination co-treated with Ethambutol] results in increased positive regulation of oxidoreductase activity] which results in increased lactate dehydrogenase activity], in Testis (PMID 34118364)
- [[isoniazid, pyrazinamide, rifampin drug combination co-treated with Ethambutol] results in increased positive regulation of oxidoreductase activity] which results in increased lactate dehydrogenase activity, in Testis (PMID 34118364)
- [efavirenz co-treated with Lamivudine co-treated with Tenofovir] promotes the reaction [[isoniazid, pyrazinamide, rifampin drug combination co-treated with Ethambutol] results in increased lactate metabolic process], in Testis (PMID 34118364)
- [efavirenz co-treated with Lamivudine co-treated with Tenofovir] promotes the reaction [[[isoniazid, pyrazinamide, rifampin drug combination co-treated with Ethambutol] results in increased lactate metabolic process] which results in increased abundance of Lactic Acid], in Testis (PMID 34118364)
- [isoniazid, pyrazinamide, rifampin drug combination co-treated with Ethambutol] results in increased lactate metabolic process, in Testis (PMID 34118364)
- [[isoniazid, pyrazinamide, rifampin drug combination co-treated with Ethambutol] results in increased lactate metabolic process] which results in increased abundance of Lactic Acid, in Testis (PMID 34118364)
- [[isoniazid, pyrazinamide, rifampin drug combination co-treated with Ethambutol] results in increased negative regulation of oxidoreductase activity] which results in decreased L-iditol 2-dehydrogenase activity, in Testis (PMID 34118364)
- [efavirenz co-treated with Lamivudine co-treated with Tenofovir] promotes the reaction [[isoniazid, pyrazinamide, rifampin drug combination co-treated with Ethambutol] results in increased lipid oxidation], in Testis (PMID 34118364)
- [efavirenz co-treated with Lamivudine co-treated with Tenofovir] promotes the reaction [[[isoniazid, pyrazinamide, rifampin drug combination co-treated with Ethambutol] results in increased lipid oxidation] which results in increased abundance of Malondialdehyde], in Testis (PMID 34118364)
- [isoniazid, pyrazinamide, rifampin drug combination co-treated with Ethambutol] results in increased lipid oxidation, in Testis (PMID 34118364)
- [[isoniazid, pyrazinamide, rifampin drug combination co-treated with Ethambutol] results in increased lipid oxidation] which results in increased abundance of Malondialdehyde, in Testis (PMID 34118364)
- [isoniazid, pyrazinamide, rifampin drug combination co-treated with Ethambutol] results in decreased maintenance of cell number, in Leydig Cells (PMID 34118364)
- [efavirenz co-treated with Lamivudine co-treated with Tenofovir] promotes the reaction [[isoniazid, pyrazinamide, rifampin drug combination co-treated with Ethambutol] results in increased negative regulation of alkaline phosphatase activity], in Testis (PMID 34118364)
- [isoniazid, pyrazinamide, rifampin drug combination co-treated with Ethambutol] results in increased negative regulation of alkaline phosphatase activity, in Testis (PMID 34118364)
- [efavirenz co-treated with Lamivudine co-treated with Tenofovir] promotes the reaction [[isoniazid, pyrazinamide, rifampin drug combination co-treated with Ethambutol] results in increased negative regulation of animal organ morphogenesis], in Seminiferous Tubules (PMID 34118364)
- [isoniazid, pyrazinamide, rifampin drug combination co-treated with Ethambutol] results in increased negative regulation of animal organ morphogenesis, in Seminiferous Tubules (PMID 34118364)
- [efavirenz co-treated with Lamivudine co-treated with Tenofovir] promotes the reaction [[isoniazid, pyrazinamide, rifampin drug combination co-treated with Ethambutol] results in increased negative regulation of flagellated sperm motility], in Spermatozoa (PMID 34118364)
- [isoniazid, pyrazinamide, rifampin drug combination co-treated with Ethambutol] results in increased negative regulation of flagellated sperm motility, in Spermatozoa (PMID 34118364)
- [isoniazid, pyrazinamide, rifampin drug combination co-treated with Ethambutol] results in increased negative regulation of glutathione peroxidase activity, in Testis (PMID 34118364)
- [[efavirenz co-treated with Lamivudine co-treated with Tenofovir] co-treated with [isoniazid, pyrazinamide, rifampin drug combination co-treated with Ethambutol]] results in increased negative regulation of organ growth, in Epididymis (PMID 34118364)
- [isoniazid, pyrazinamide, rifampin drug combination co-treated with Ethambutol] results in increased negative regulation of organ growth, in Testis (PMID 34118364)
- [isoniazid, pyrazinamide, rifampin drug combination co-treated with Ethambutol] results in increased negative regulation of organ growth, in Penis (PMID 34118364)
- [[isoniazid, pyrazinamide, rifampin drug combination co-treated with Ethambutol] results in increased susceptibility to [efavirenz co-treated with Lamivudine co-treated with Tenofovir]] which results in increased negative regulation of organ growth, in Testis (PMID 34118364)
- [isoniazid, pyrazinamide, rifampin drug combination co-treated with Ethambutol] results in increased negative regulation of oxidoreductase activity, in Testis (PMID 34118364)
- [isoniazid, pyrazinamide, rifampin drug combination co-treated with Ethambutol] results in increased negative regulation of superoxide dismutase activity, in Testis (PMID 34118364)
- [efavirenz co-treated with Lamivudine co-treated with Tenofovir] promotes the reaction [[isoniazid, pyrazinamide, rifampin drug combination co-treated with Ethambutol] results in increased negative regulation of transferase activity], in Testis (PMID 34118364)
- [isoniazid, pyrazinamide, rifampin drug combination co-treated with Ethambutol] results in increased negative regulation of transferase activity, in Testis (PMID 34118364)
- [efavirenz co-treated with Lamivudine co-treated with Tenofovir] promotes the reaction [[isoniazid, pyrazinamide, rifampin drug combination co-treated with Ethambutol] results in increased positive regulation of cell death], in Spermatozoa (PMID 34118364)
- [isoniazid, pyrazinamide, rifampin drug combination co-treated with Ethambutol] results in increased positive regulation of cell death, in Spermatozoa (PMID 34118364)
- [efavirenz co-treated with Lamivudine co-treated with Tenofovir] promotes the reaction [[isoniazid, pyrazinamide, rifampin drug combination co-treated with Ethambutol] results in increased positive regulation of nitric oxide biosynthetic process], in Testis (PMID 34118364)
- [isoniazid, pyrazinamide, rifampin drug combination co-treated with Ethambutol] results in increased positive regulation of nitric oxide biosynthetic process, in Testis (PMID 34118364)
- [efavirenz co-treated with Lamivudine co-treated with Tenofovir] promotes the reaction [[isoniazid, pyrazinamide, rifampin drug combination co-treated with Ethambutol] results in increased positive regulation of oxidoreductase activity], in Testis (PMID 34118364)
- [isoniazid, pyrazinamide, rifampin drug combination co-treated with Ethambutol] results in increased positive regulation of oxidoreductase activity, in Testis (PMID 34118364)
- [[efavirenz co-treated with Lamivudine co-treated with Tenofovir] results in increased positive regulation of response to drug] results in increased susceptibility to [isoniazid, pyrazinamide, rifampin drug combination co-treated with Ethambutol], in Testis (PMID 34118364)
- [isoniazid, pyrazinamide, rifampin drug combination co-treated with Ethambutol] results in increased positive regulation of response to drug, in Testis (PMID 34118364)
- [[isoniazid, pyrazinamide, rifampin drug combination co-treated with Ethambutol] results in increased positive regulation of response to drug] results in increased susceptibility to [efavirenz co-treated with Lamivudine co-treated with Tenofovir], in Testis (PMID 34118364)
- [efavirenz co-treated with Lamivudine co-treated with Tenofovir] promotes the reaction [[isoniazid, pyrazinamide, rifampin drug combination co-treated with Ethambutol] results in increased positive regulation of transferase activity], in Testis (PMID 34118364)
- [efavirenz co-treated with Lamivudine co-treated with Tenofovir] promotes the reaction [[[isoniazid, pyrazinamide, rifampin drug combination co-treated with Ethambutol] results in increased positive regulation of transferase activity] which results in increased hydrolysis of gamma-glutamyl-3-carboxy-4-nitroanilide], in Testis (PMID 34118364)
- [isoniazid, pyrazinamide, rifampin drug combination co-treated with Ethambutol] results in increased positive regulation of transferase activity, in Testis (PMID 34118364)
- [[isoniazid, pyrazinamide, rifampin drug combination co-treated with Ethambutol] results in increased positive regulation of transferase activity] which results in increased hydrolysis of gamma-glutamyl-3-carboxy-4-nitroanilide, in Testis (PMID 34118364)
- [efavirenz co-treated with Lamivudine co-treated with Tenofovir] promotes the reaction [[isoniazid, pyrazinamide, rifampin drug combination co-treated with Ethambutol] results in decreased regulation of body fluid levels], in Semen (PMID 34118364)
- [isoniazid, pyrazinamide, rifampin drug combination co-treated with Ethambutol] results in decreased regulation of body fluid levels, in Semen (PMID 34118364)
- [isoniazid, pyrazinamide, rifampin drug combination co-treated with Ethambutol] results in decreased spermatogenesis, in Leydig Cells (PMID 34118364)
- [efavirenz co-treated with Lamivudine co-treated with Tenofovir] promotes the reaction [[isoniazid, pyrazinamide, rifampin drug combination co-treated with Ethambutol] results in increased urate biosynthetic process], in Testis (PMID 34118364)
- [isoniazid, pyrazinamide, rifampin drug combination co-treated with Ethambutol] results in increased urate biosynthetic process, in Testis (PMID 34118364)
